N-(5'-phospho-L-ribosyl-formimino)-5-amino-1-(5'-phosphoribosyl)-4-imidazolecarboxamide isomerase (1-(5-phosphoribosyl)-5-[(5-phosphoribosylamino)methylideneamino] imidazole-4-carboxamide isomerase, hisA, UniProt P10371)

Organism: Escherichia coli K-12
EC: 5.3.1.16

Reactions catalysed:
1-(5'-Phosphoribosyl)-5-amino-4-imidazolecarboxamide => PhosphoribosylformiminoAICAR-phosphate

Function:
Involved in catalytic activity. 1-(5-phosphoribosyl)-5-((5- phosphoribosylamino)methylideneamino)imidazole-4-carboxamide = 5- ((5-phospho-1-deoxyribulos-1-ylamino)methylideneamino)-1-(5- phosphoribosyl)imidazole-4-carboxamide.